Ortholog: aspartate-semialdehyde dehydrogenase
KEGG ortholog K15786
Symbol: doeC
EC: 1.2.1.-

Reactions catalysed:
L-Aspartate 4-semialdehyde + NAD+ + H2O <=> L-Aspartate + NADH + H+ (R09805)

Pathways:
Glycine, serine and threonine metabolism (map00260)
Metabolic pathways (map01100)
Microbial metabolism in diverse environments (map01120)

Modules:
Ectoine degradation, ectoine => aspartate (M00919)

Cross-references:
COG: COG1012

References:
Schwibbert K et al. A blueprint of ectoine metabolism from the genome of the industrial producer Halomonas elongata DSM 2581 T. Environ Microbiol 13:1973-94 (2011) doi:10.1111/j.1462-2920.2010.02336.x
